Possible Homo sapiens genes, matched automatically to the figure's text: PLK1, TOP2B, CETN3, CETN2, SPATA7

Caption: Top2b-regulated gene, Cetn2, maintains photoreceptor ciliary structure and function. Pathway based on Ying et al., 2019 [27], Baehr et al., 2019 [28], Ning et al., 2021 [26], Li et al., 2017 [11], and Lu et al., 2022 [30]. Cetn2 deficiency causes shortened connecting cilia, axoneme disorganization, and photoreceptor degeneration. Red arrows denote downregulation, while the red cross in this figure denotes the absence of promoter binding. The upward blue arrow represents upregulation
Paper: Top2b-Regulated Genes and Pathways Linked to Retinal Homeostasis and Degeneration. Merna M. Ibrahim, et al. Cells. 2025 Jun;14(12). PMC12191222, F5
Pathway figure: Top2b-regulated gene, Cetn2, maintains photoreceptor ciliary structure and function
